MNXR142841: Transport of 1-Methylnicotinamide

Reaction: 1-methylnicotinamide (MNXM2172) [side 1] = 1-methylnicotinamide (MNXM2172) [side 2]
Mass and charge balanced. Transport between compartments.

The same reaction in each source database:
- BiGG 1MNCAMt (Transport of 1-Methylnicotinamide): 1 Methylnicotinamide C7H9N2O [cytosol] = 1 Methylnicotinamide C7H9N2O [extracellular]
- BiGG EX_1mncam_e (1-Methylnicotinamide exchange): 1 Methylnicotinamide C7H9N2O [model boundary] = 1 Methylnicotinamide C7H9N2O [extracellular]
- Rhea 73859: 1-methylnicotinamide(out) = 1-methylnicotinamide(in)
- VMH 1MNCAMt: 1-methylnicotinamide [extracellular] => 1-methylnicotinamide [cytosol]
